Reactions with no subsystem in Nitrosomonas europaea (part 3 of 3)
Subsystem of Canto-Encalada2022-FBA of simultaneous degradation of ammonia and pollutants (BioModels BIOMD0000001061), a genome-scale metabolic model of Nitrosomonas europaea. It holds 352 reactions and 173 genes.

reaction | equation | compartment | EC | gene rule | PMID
Glycogen synthase (ADPGlc) | ADPglucose => ADP + H+ + Glycogen | cytosol | 2.4.1.21 | ALW85_RS11830 | -
1,4-alpha-glucan branching enzyme (glycogen -> bglycogen) | Glycogen => Branching glycogen | cytosol | 2.4.1.18 | ALW85_RS10570 | -
Glycolate oxidase | Glycolate + 2-Demethylmenaquinone 8 => 2-Demethylmenaquinol 8 + Glyoxylate | cytosol | - | ALW85_RS03525 and ALW85_RS03530 and ALW85_RS03520 | -
S-adenosylmethione:2-demthylmenaquinole methyltransferase (menaquinone 8) | 2-Demethylmenaquinol 8 + S-Adenosyl-L-methionine => S-Adenosyl-L-homocysteine + H+ + Menaquinol 8 | cytosol | 2.1.1.163 | ALW85_RS05940 | -
Fumarate reductase | Fumarate + Menaquinol 8 => Menaquinone 8 + Succinate | cytosol | - | ALW85_RS05450 and ALW85_RS05455 and ALW85_RS12360 | -
Dihydroorotic acid (menaquinone-8) | (S)-Dihydroorotate + Menaquinone 8 => Menaquinol 8 + Orotate | cytosol | - | (ALW85_RS03570 and ALW85_RS03575) or (ALW85_RS05280 and ALW85_RS05295 and ALW85_RS05300) | -
L-aspartate oxidase | L-Aspartate + Menaquinone 8 => H+ + Iminoaspartate + Menaquinol 8 | cytosol | - | ALW85_RS09850 | -
Glycolate oxidase | Menaquinone 8 + Glycolate => Menaquinol 8 + Glyoxylate | cytosol | - | ALW85_RS03525 and ALW85_RS03520 and ALW85_RS03530 | -
Succinate dehydrogenase (irreversible) | Succinate + Ubiquinone-8 => Fumarate + Ubiquinol-8 | cytosol | - | ALW85_RS05445 and ALW85_RS05450 and ALW85_RS05455 and ALW85_RS12360 | -
L-aspartate oxidase | L-Aspartate + Fumarate => H+ + Iminoaspartate + Succinate | cytosol | 1.5.99 | ALW85_RS09850 | -
Fumarate reductase | Fumarate + Ubiquinol-8 => Succinate + Ubiquinone-8 | cytosol | - | ALW85_RS05445 and ALW85_RS05450 and ALW85_RS05455 and ALW85_RS12360 | -
Gp4G hydrolase | H2O + P1,P4-Bis(5'-guanosyl) tetraphosphate => 2 GDP + 2 H+ | cytosol | - | ALW85_RS03220 | -
ISC [2Fe-2S] Transfer | 4 H+ + IscU with bound [2Fe-2S] cluster => [2Fe-2S] iron-sulfur cluster + IscU scaffold protein | cytosol | - | ALW85_RS07590 and ALW85_RS07565 | -
ISC [4Fe-4S] Transfer | 4 H+ + IscU with bound [4Fe-4S] cluster => IscU scaffold protein + [4Fe-4S] iron-sulfur cluster | cytosol | - | ALW85_RS07590 and ALW85_RS07565 | -
Lacaldehyde reductase (S-propane-1,2-diol forming) | H+ + L-Lactaldehyde + NADPH => (S)-Propane-1,2-diol + NADP+ | cytosol | - | ALW85_RS04295 | -
Murein crosslinking transpeptidase 1A:(A2pm->D-ala) (periplasm) | Two linked disacharide pentapeptide murein units (uncrosslinked, middle of chain) => D-Alanine + Two disacharide linked murein units, pentapeptide crosslinked tetrapeptide (A2pm->D-ala) (middle of chain) | periplasm | - | ALW85_RS10770 or ALW85_RS12085 or ALW85_RS08500 or ALW85_RS05140 | -
Murein D,D-carboxypeptidase (murein5px4p) (periplasm) | H2O + Two disacharide linked murein units, pentapeptide crosslinked tetrapeptide (A2pm->D-ala) (middle of chain) => D-Alanine + Two disacharide linked murein units, tetrapeptide corsslinked tetrapeptide (A2pm->D-ala) (middle of chain) | periplasm | 3.4.16.4 | ALW85_RS00285 or ALW85_RS07765 or ALW85_RS10770 | -
Murein D,D-endopeptidase (murein4px4p) (periplasm) | H2O + Two disacharide linked murein units, tetrapeptide corsslinked tetrapeptide (A2pm->D-ala) (middle of chain) => Two linked disacharide tetrapeptide murein units (uncrosslinked, middle of chain) | periplasm | - | ALW85_RS07765 or ALW85_RS07485 or ALW85_RS12325 | -
Murein lytic transglycosylase (murein4p4p) (periplasm) | Two linked disacharide tetrapeptide murein units (uncrosslinked, middle of chain) => 2 N-Acetyl-D-glucosamine(anhydrous)N-Acetylmuramyl-tetrapeptide | periplasm | - | ALW85_RS05385 or ALW85_RS11630 or ALW85_RS07895 | -
N-Acetyl-D-glucosamine(anhydrous)N-Acetylmuramyl-tetrapeptide amidase (periplasm) | H2O + N-Acetyl-D-glucosamine(anhydrous)N-Acetylmuramyl-tetrapeptide => L-alanine-D-glutamate-meso-2,6-diaminoheptanedioate-D-alanine + N-Acetyl-D-glucosamine(anhydrous)N-Acetylmuramic acid | periplasm | - | ALW85_RS03435 | -
Tetrapeptide L,D-carboxypeptidase (periplasm) | H2O + L-alanine-D-glutamate-meso-2,6-diaminoheptanedioate-D-alanine => L-alanine-D-glutamate-meso-2,6-diaminoheptanedioate + D-Alanine | periplasm | - | ALW85_RS12290 or ALW85_RS12325 | -
N-Acetyl-D-glucosamine(anhydrous)N-Acetylmuramyl-tetrapeptide L,D-carboxypeptidase (periplasmic) | H2O + N-Acetyl-D-glucosamine(anhydrous)N-Acetylmuramyl-tetrapeptide => D-Alanine + N-Acetyl-D-glucosamine(anhydrous)N-Acetylmuramyl-tripeptide | periplasm | - | ALW85_RS12290 or ALW85_RS12325 | -
N-Acetyl-D-glucosamine(anhydrous)N-Acetylmuramyl-tripeptide amidase (periplasm) | H2O + N-Acetyl-D-glucosamine(anhydrous)N-Acetylmuramyl-tripeptide => L-alanine-D-glutamate-meso-2,6-diaminoheptanedioate + N-Acetyl-D-glucosamine(anhydrous)N-Acetylmuramic acid | periplasm | - | ALW85_RS03435 | -
Murein D,D-endopeptidase (murein5px4p) (periplasm) | H2O + Two disacharide linked murein units, pentapeptide crosslinked tetrapeptide (A2pm->D-ala) (middle of chain) => Two linked disacharide pentapeptide and tetrapeptide murein units (uncrosslinked, middle of chain) | periplasm | - | ALW85_RS07765 or ALW85_RS12325 or ALW85_RS07485 | -
Murein D,D-carboxypeptidase (murein5p4p) (periplasm) | H2O + Two linked disacharide pentapeptide and tetrapeptide murein units (uncrosslinked, middle of chain) => D-Alanine + Two linked disacharide tetrapeptide murein units (uncrosslinked, middle of chain) | periplasm | 3.4.16.4 | ALW85_RS00285 or ALW85_RS07765 or ALW85_RS10770 | -
Murein crosslinking transpeptidase 1A:(A2pm->D-ala) (periplasm) | Three linked disacharide pentapeptide murein units (uncrosslinked, middle of chain) => 2 D-Alanine + Three disacharide linked murein units (pentapeptide crosslinked tetrapeptide (A2pm->D-ala) tetrapeptide corsslinked tetrapeptide (A2pm->D-ala)) (middle of chain) | periplasm | - | ALW85_RS05140 or ALW85_RS08500 or ALW85_RS12085 or ALW85_RS10770 | -
Murein D,D-carboxypeptidase (murein5px4px4p) (periplasm) | H2O + Three disacharide linked murein units (pentapeptide crosslinked tetrapeptide (A2pm->D-ala) tetrapeptide corsslinked tetrapeptide (A2pm->D-ala)) (middle of chain) => D-Alanine + Three disacharide linked murein units (tetrapeptide crosslinked tetrapeptide (A2pm->D-ala) & tetrapeptide corsslinked tetrapeptide (A2pm->D-ala)) (middle of chain) | periplasm | 3.4.16.4 | ALW85_RS00285 or ALW85_RS07765 or ALW85_RS10770 | -
Murein D,D-endopeptidase (murein4px4px4p) (periplasm) | H2O + Three disacharide linked murein units (tetrapeptide crosslinked tetrapeptide (A2pm->D-ala) & tetrapeptide corsslinked tetrapeptide (A2pm->D-ala)) (middle of chain) => Three disacharide linked murein units (tetrapeptide crosslinked tetrapeptide (A2pm->D-ala), one uncrosslinked tetrapaptide) (middle of chain) | periplasm | - | ALW85_RS07765 or ALW85_RS12325 or ALW85_RS07485 | -
Murein lytic transglycosylase (murein4px4p4p) (periplasm) | Three disacharide linked murein units (tetrapeptide crosslinked tetrapeptide (A2pm->D-ala), one uncrosslinked tetrapaptide) (middle of chain) => N-Acetyl-D-glucosamine(anhydrous)N-Acetylmuramyl-tetrapeptide + Two disacharide linked murein units, tetrapeptide corsslinked tetrapeptide (A2pm->D-ala) (middle of chain) | periplasm | - | ALW85_RS05385 or ALW85_RS07895 or ALW85_RS11630 | -
Murein D,D-carboxypeptidase (murein5p5p) (periplasm) | H2O + Two linked disacharide pentapeptide murein units (uncrosslinked, middle of chain) => D-Alanine + Two linked disacharide pentapeptide and tetrapeptide murein units (uncrosslinked, middle of chain) | periplasm | 3.4.16.4 | ALW85_RS00285 or ALW85_RS07765 or ALW85_RS10770 | -
Murein D,D-carboxypeptidase (murein5p3p) (periplasm) | H2O + Two linked disacharide pentapeptide and tripeptide murein units (uncrosslinked, middle of chain) => D-Alanine + Two linked disacharide tetrapeptide and tripeptide murein units (uncrosslinked, middle of chain) | periplasm | 3.4.16.4 | ALW85_RS00285 or ALW85_RS07765 or ALW85_RS10770 | -
Murein lytic transglycosylase (murein4p3p) (periplasm) | Two linked disacharide tetrapeptide and tripeptide murein units (uncrosslinked, middle of chain) => N-Acetyl-D-glucosamine(anhydrous)N-Acetylmuramyl-tripeptide + N-Acetyl-D-glucosamine(anhydrous)N-Acetylmuramyl-tetrapeptide | periplasm | - | ALW85_RS05385 or ALW85_RS07895 or ALW85_RS11630 | -
Murein D,D-endopeptidase (murein3px4p) (periplasm) | H2O + Two disacharide linked murein units, tripeptide crosslinked tetrapeptide (A2pm->D-ala) (middle of chain) => Two linked disacharide tetrapeptide and tripeptide murein units (uncrosslinked, middle of chain) | periplasm | - | ALW85_RS07765 or ALW85_RS07485 or ALW85_RS12325 | -
L-methionine-R-sulfoxide reductase | Reduced thioredoxin + L-methionine-R-sulfoxide => H2O + L-Methionine + Oxidized thioredoxin | cytosol | 1.8.4.14 | ALW85_RS05390 and ALW85_RS08855 | -
Murein lytic transglycosylase (murein3p3p) (periplasm) | Two linked disacharide tripeptide murein units (uncrosslinked, middle of chain) => 2 N-Acetyl-D-glucosamine(anhydrous)N-Acetylmuramyl-tripeptide | periplasm | - | ALW85_RS05385 or ALW85_RS07895 or ALW85_RS11630 | -
Molybdopterin synthase sulfurylase | ATP + H+ + MoaD Protein with carboxylate => Diphosphate + MoaD Protein with bound AMP | cytosol | - | ALW85_RS12270 | -
NADH hydratase | H2O + NADH => (R)-NADHX | cytosol | - | ALW85_RS01725 (can also be spontaneous) | -
NADH hydratase | H2O + NADH => Adenosine 5'-(3-{5-[(2S)-5-carbamoyl-2-hydroxy-3,4-dihydropyridin-1-yl]-5-deoxy-?-D-ribofuranosyl} dihydrogen diphosphate) | cytosol | - | ALW85_RS01725 (can also be spontaneous) | -
NADH peroxidase | H+ + NADH + Hydrogen peroxide => 2 H2O + NAD+ | cytosol | 1.11.1.1 | ALW85_RS12860 and ALW85_RS10045 | -
NADPH hydratase | H2O + NADPH => (R)-NADPHX | cytosol | - | ALW85_RS01725 (can also be spontaneous) | -
NADPH hydratase | H2O + NADPH => (S)-NADPHX | cytosol | - | ALW85_RS01725 (can also be spontaneous) | -
5'-nucleotidase (dIMP) | H2O + DIMP C10H12N4O7P => Phosphate + Deoxyinosine | cytosol | - | ALW85_RS04970 | -
2-Octaprenyl-6-methoxy-benzoquinol methylase | S-Adenosyl-L-methionine + 2-Octaprenyl-6-methoxy-1,4-benzoquinol => S-Adenosyl-L-homocysteine + H+ + 2-Octaprenyl-3-methyl-6-methoxy- 1,4-benzoquinol | cytosol | 2.1.1.201 | ALW85_RS05940 | -
3-oxo-5,6-dehydrosuberyl-CoA thiolase | CoA + 3-oxo-5,6-dehydrosuberyl-CoA => Acetyl-CoA + 2,3-dehydroadipyl-CoA | cytosol | 2.3.1.223 | ALW85_RS11820 | -
Pyridoxine 5'-phosphate synthase | 1-deoxy-D-xylulose 5-phosphate + NAD+ + O-Phospho-4-hydroxy-L-threonine => CO2 + H+ + 2 H2O + NADH + Phosphate + Pyridoxine 5'-phosphate | cytosol | - | ALW85_RS12110 and ALW85_RS04615 | -
Glucose-6-phosphate isomerase | D-Glucose 6-phosphate <=> D-Fructose 6-phosphate | cytosol | 5.3.1.9 | ALW85_RS11825 | -
Glutamine-fructose-6-phosphate transaminase | D-Fructose 6-phosphate + L-Glutamine => D-Glucosamine 6-phosphate + L-Glutamate | cytosol | 2.6.1.16 | ALW85_RS01085 and ALW85_RS08175 and ALW85_RS08180 | -
Phosphofructokinase | ATP + D-Fructose 6-phosphate => ADP + D-Fructose 1,6-bisphosphate + H+ | cytosol | 2.7.1.11 | ALW85_RS10065 | -
Fructose-bisphosphatase | D-Fructose 1,6-bisphosphate + H2O => D-Fructose 6-phosphate + Phosphate | cytosol | 3.1.3.11 | ALW85_RS02755 | -
Phosphatidylglycerol synthase (n-C12:0) | Glycerol 3-phosphate + CDP-1,2-didodecanoylglycerol => CMP + H+ + Phosphatidylglycerophosphate (didodecanoyl, n-C12:0) | cytosol | 2.7.8.5 | ALW85_RS11100 | -
Phosphatidylglycerol synthase (n-C14:1) | Glycerol 3-phosphate + CDP-1,2-ditetradec-7-enoylglycerol => CMP + H+ + Phosphatidylglycerophosphate (ditetradec-7-enoyl, n-C14:1) | cytosol | - | ALW85_RS11100 | -
Phosphatidylglycerol synthase (n-C18:0) | Glycerol 3-phosphate + CDP-1,2-dioctadecanoylglycerol => CMP + H+ + Phosphatidylglycerophosphate (dioctadecanoyl, n-C18:0) | cytosol | 2.7.8.5 | ALW85_RS11100 | -
Propane-1,2-diol:NADP+ 1-oxidoreductase | H+ + NADPH + D-Lactaldehyde => NADP+ + (R)-Propane-1,2-diol | cytosol | 1.1.1 | ALW85_RS04295 | -
Pyruvate kinase(2) | H+ + Phosphoenolpyruvate + UDP => Pyruvate + UTP | cytosol | 2.7.1.40 | ALW85_RS01715 | -
Superoxide dismutase | 2 H+ + 2 Superoxide anion => O2 + Hydrogen peroxide | cytosol | 1.15.1.1 | ALW85_RS04550 | -
Hydrogen peroxide reductase (thioredoxin) | Reduced thioredoxin + Hydrogen peroxide => 2 H2O + Oxidized thioredoxin | cytosol | 1.11.1.15, 1.11.1.16 | ALW85_RS04030 and ALW85_RS06260 and ALW85_RS12860 | -
L-allo-Threonine Aldolase | L-Allo-threonine => Acetaldehyde + Glycine | cytosol | - | ALW85_RS07500 | -
Tyrosine lyase | S-Adenosyl-L-methionine + NADPH + L-Tyrosine => 5'-Deoxyadenosine + H+ + L-Methionine + NADP+ + Dehydroglycine + P-Cresol | cytosol | 4.1.99.19 | ALW85_RS01500 | -
Thiazole phosphate synthesis | ATP + 1-deoxy-D-xylulose 5-phosphate + H+ + NADPH + IscS with bound sulfur + Dehydroglycine => 4-Methyl-5-(2-phosphoethyl)-thiazole + AMP + CO2 + 2 H2O + NADP+ + Diphosphate + IscS sulfur acceptor protein | cytosol | - | ALW85_RS00905 and ALW85_RS07455 and ALW85_RS12270 | -
ISC Cysteine desulfuration | L-Cysteine + IscS sulfur acceptor protein => L-Alanine + IscS with bound sulfur | cytosol | - | ALW85_RS00905 | -
Undecaprenyl-diphosphatase (periplasm) | H2O + Undecaprenyl diphosphate => H+ + Phosphate + Undecaprenyl phosphate | periplasm | - | ALW85_RS00215 | -
Acyl-carrier protein synthase | CoA + Apoprotein => Acyl carrier protein + H+ + Adenosine 3',5'-bisphosphate | cytosol | 2.7.8.7 | ALW85_RS12105 | -
Biotin synthase | S-Adenosyl-L-methionine + Dethiobiotin + Sulfur => Biotin + 5'-Deoxyadenosine + H+ + L-Methionine | cytosol | 2.8.1.6 | ALW85_RS12000 | -
Lysophospholipase L1 (2-acylglycerophosphotidate, n-C12:0) (periplasm) | H2O + 1-dodecanoyl-sn-glycerol 3-phosphate => H+ + Glycerol 3-phosphate + Dodecanoate (n-C12:0) | periplasm | 3.1.1.5 | ALW85_RS07610 | -
Lysophospholipase L1 (2-acylglycerophosphotidate, n-C14:0) (periplasm) | H2O + 1-tetradecanoyl-sn-glycerol 3-phosphate => H+ + Glycerol 3-phosphate + Tetradecanoate (n-C14:0) | periplasm | 3.1.1.5 | ALW85_RS07610 | -
Lysophospholipase L1 (2-acylglycerophosphotidate, n-C14:1) (periplasm) | H2O + 1-tetradec-7-enoyl-sn-glycerol 3-phosphate => H+ + Glycerol 3-phosphate + Tetradecenoate (n-C14:1) | periplasm | 3.1.1.5 | ALW85_RS07610 | -
Lysophospholipase L1 (2-acylglycerophosphotidate, n-C16:0) (periplasm) | H2O + 1-hexadecanoyl-sn-glycerol 3-phosphate => H+ + Glycerol 3-phosphate + Hexadecanoate (n-C16:0) | periplasm | 3.1.1.5 | ALW85_RS07610 | -
Lysophospholipase L1 (2-acylglycerophosphotidate, n-C16:1) (periplasm) | H2O + 1-hexadec-9-enoyl-sn-glycerol 3-phosphate => H+ + Glycerol 3-phosphate + Hexadecenoate (n-C16:1) | periplasm | - | ALW85_RS07610 | -
Lysophospholipase L1 (2-acylglycerophosphotidate, n-C18:0) (periplasm) | H2O + 1-octadecanoyl-sn-glycerol 3-phosphate => H+ + Glycerol 3-phosphate + Octadecanoate (n-C18:0) | periplasm | 3.1.1.5 | ALW85_RS07610 | -
Lysophospholipase L1 (2-acylglycerophosphotidate, n-C18:1) (periplasm) | H2O + 1-octadec-11-enoyl-sn-glycerol 3-phosphate => H+ + Glycerol 3-phosphate + Octadecenoate (n-C18:1) | periplasm | - | ALW85_RS07610 | -
Lysophospholipase L1 (2-acylglycerophosphoethanolamine, n-C12:0) (periplasm) | H2O + 1-Acyl-sn-glycero-3-phosphoethanolamine (n-C12:0) => H+ + Sn-Glycero-3-phosphoethanolamine + Dodecanoate (n-C12:0) | periplasm | - | ALW85_RS07610 | -
Lysophospholipase L1 (2-acylglycerophosphoethanolamine, n-C14:0) (periplasm) | H2O + 1-Acyl-sn-glycero-3-phosphoethanolamine (n-C14:0) => H+ + Sn-Glycero-3-phosphoethanolamine + Tetradecanoate (n-C14:0) | periplasm | - | ALW85_RS07610 | -
Lysophospholipase L1 (2-acylglycerophosphoethanolamine, n-C14:1) (periplasm) | H2O + 1-Acyl-sn-glycero-3-phosphoethanolamine (n-C14:1) => H+ + Sn-Glycero-3-phosphoethanolamine + Tetradecenoate (n-C14:1) | periplasm | - | ALW85_RS07610 | -
Lysophospholipase L1 (2-acylglycerophosphoethanolamine, n-C16:0) (periplasm) | H2O + 1-Acyl-sn-glycero-3-phosphoethanolamine (n-C16:0) => H+ + Sn-Glycero-3-phosphoethanolamine + Hexadecanoate (n-C16:0) | periplasm | - | ALW85_RS07610 | -
Lysophospholipase L1 (2-acylglycerophosphoethanolamine, n-C16:1) (periplasm) | H2O + 1-Acyl-sn-glycero-3-phosphoethanolamine (n-C16:1) => H+ + Sn-Glycero-3-phosphoethanolamine + Hexadecenoate (n-C16:1) | periplasm | - | ALW85_RS07610 | -
Lysophospholipase L1 (2-acylglycerophosphoethanolamine, n-C18:0) (periplasm) | H2O + 1-Acyl-sn-glycero-3-phosphoethanolamine (n-C18:0) => H+ + Sn-Glycero-3-phosphoethanolamine + Octadecanoate (n-C18:0) | periplasm | - | ALW85_RS07610 | -
Lysophospholipase L1 (2-acylglycerophosphoethanolamine, n-C18:1) (periplasm) | H2O + 1-Acyl-sn-glycero-3-phosphoethanolamine (n-C18:1) => H+ + Sn-Glycero-3-phosphoethanolamine + Octadecenoate (n-C18:1) | periplasm | - | ALW85_RS07610 | -
Lysophospholipase L1 (2-acylglycerophosphoglycerol, n-C12:0) (periplasm) | H2O + 1-Acyl-sn-glycero-3-phosphoglycerol (n-C12:0) => H+ + Glycerophosphoglycerol + Dodecanoate (n-C12:0) | periplasm | - | ALW85_RS07610 | -
Lysophospholipase L1 (2-acylglycerophosphoglycerol, n-C14:0) (periplasm) | H2O + 1-Acyl-sn-glycero-3-phosphoglycerol (n-C14:0) => H+ + Glycerophosphoglycerol + Tetradecanoate (n-C14:0) | periplasm | - | ALW85_RS07610 | -
Lysophospholipase L1 (2-acylglycerophosphoglycerol, n-C14:1) (periplasm) | H2O + 1-Acyl-sn-glycero-3-phosphoglycerol (n-C14:1) => H+ + Glycerophosphoglycerol + Tetradecenoate (n-C14:1) | periplasm | - | ALW85_RS07610 | -
Lysophospholipase L1 (2-acylglycerophosphoglycerol, n-C16:0) (periplasm) | H2O + 1-Acyl-sn-glycero-3-phosphoglycerol (n-C16:0) => H+ + Glycerophosphoglycerol + Hexadecanoate (n-C16:0) | periplasm | - | ALW85_RS07610 | -
Lysophospholipase L1 (2-acylglycerophosphoglycerol, n-C16:1) (periplasm) | H2O + 1-Acyl-sn-glycero-3-phosphoglycerol (n-C16:1) => H+ + Glycerophosphoglycerol + Hexadecenoate (n-C16:1) | periplasm | - | ALW85_RS07610 | -
Lysophospholipase L1 (2-acylglycerophosphoglycerol, n-C18:0) (periplasm) | H2O + 1-Acyl-sn-glycero-3-phosphoglycerol (n-C18:0) => H+ + Glycerophosphoglycerol + Octadecanoate (n-C18:0) | periplasm | - | ALW85_RS07610 | -
Lysophospholipase L1 (2-acylglycerophosphoglycerol, n-C18:1) (periplasm) | H2O + 1-Acyl-sn-glycero-3-phosphoglycerol (n-C18:1) => H+ + Glycerophosphoglycerol + Octadecenoate (n-C18:1) | periplasm | - | ALW85_RS07610 | -
Nucleoside triphosphate pyrophosphorylase (datp) | DATP + H2O => DAMP + H+ + Diphosphate | cytosol | 3.6.1.19, 3.6.1.9 | ALW85_RS11770 | -
2-Octaprenylphenol hydroxylase | 0.5 O2 + 2-Octaprenylphenol => 2-Octaprenyl-6-hydroxyphenol | cytosol | - | ALW85_RS09735 | -
Thiazole phosphate synthesis | ATP + L-Cysteine + 1-deoxy-D-xylulose 5-phosphate + L-Tyrosine => 4-Methyl-5-(2-phosphoethyl)-thiazole + L-Alanine + AMP + CO2 + H+ + H2O + Diphosphate + 4-Hydroxy-benzyl alcohol | cytosol | - | (ALW85_RS07570 or ALW85_RS00905) and ALW85_RS12270 | -
Adenylate kinase | Ttp + Trimetaphosphate P3O9 <=> 2 Tdp | cytosol | - | ALW85_RS10065 | -
Adenylate kinase | DTMP + Ttp <=> DTDP + Tdp | cytosol | - | ALW85_RS10065 | -
RE2954 | DTDP + H+ + Phosphoenolpyruvate => DTTP + Pyruvate | cytosol | - | ALW85_RS01715 | -
Nucleoside triphosphate pyrophosphorylase (dttp) | DTTP + H2O => DTMP + H+ + Diphosphate | cytosol | 3.6.1.19, 3.6.1.9 | ALW85_RS01880 | -
CoDenitrification2 | H+ + Nitrite + Hydroxylamine => 2 H2O + Nitrous oxide | cytosol | - | - | -
GTP cyclohydrolase I | GTP + H2O => Formate + H+ + 2-Amino-4-hydroxy-6-(erythro-1,2,3-trihydroxypropyl)dihydropteridine triphosphate | cytosol | 3.5.4.16 | ALW85_RS06040 | -
3-Oxo-pimeloyl-[ACP] methyl ester synthase | H+ + Malonyl-[acyl-carrier protein] + Glutaryl-[acyl-carrier protein] methyl ester => Acyl carrier protein + CO2 + 3-Oxo-pimeloyl-[acyl-carrier protein] methyl ester | cytosol | - | ALW85_RS08610 | -
3-Oxo-pimeloyl-[ACP] methyl ester reductase | H+ + NADPH + 3-Oxo-pimeloyl-[acyl-carrier protein] methyl ester => NADP+ + 3-Hydroxypimeloyl-[acyl-carrier protein] methyl ester | cytosol | - | ALW85_RS08600 | -
Malonyl-CoA methyltransferase | S-Adenosyl-L-methionine + Malonyl CoA => S-Adenosyl-L-homocysteine + Malonyl-CoA methyl ester | cytosol | - | ALW85_RS11985 | -
3-Oxo-glutaryl-[ACP] methyl ester synthase | H+ + Malonyl-[acyl-carrier protein] + Malonyl-CoA methyl ester => CO2 + CoA + 3-Oxo-glutaryl-[acyl-carrier protein] methyl ester | cytosol | - | ALW85_RS08590 | -
3-Oxo-glutaryl-[ACP] methyl ester reductase | H+ + NADPH + 3-Oxo-glutaryl-[acyl-carrier protein] methyl ester => NADP+ + 3-Hydroxyglutaryl-[acyl-carrier protein] methyl ester | cytosol | - | ALW85_RS08600 | -
Pyrodoxine-5-phosphate synthase a | NAD+ + O-Phospho-4-hydroxy-L-threonine => H+ + NADH + 2-Amino-3-oxo-4-phosphonooxybutyrate | cytosol | - | ALW85_RS04615 | -
Dissimilatory nitrite reductase (NO-forming) | 2 H+ + nitrite + Cytochrome c552 reduced => H2O + Nitric oxide + Cytochrome c552 oxidized | periplasm | - | ALW85_RS04840 | -
Nitric Oxide Reductase | 2 H+ + 2 Nitric oxide + 2 Cytochrome c552 reduced => H2O + Nitrous oxide + 2 Cytochrome c552 oxidized | periplasm | - | ALW85_RS10425 and ALW85_RS10430 | -
Cytochrome c552  peroxidase Nitrosomonas | 2 H+ + Hydrogen peroxide + 2 Cytochrome c552 reduced => 2 H2O + 2 Cytochrome c552 oxidized | periplasm | - | - | -
Dihydoorotic acid dehydrogenase (quinone8) | (S)-Dihydroorotate + Ubiquinone-8 => Orotate + Ubiquinol-8 | cytosol | - | ALW85_RS11605 | -
Carbon monoxide dehydrogenase / acetyl-CoA synthase 2 | Carbon monoxide + Ferredoxin (oxidized form 4:2) + H2O => CO2 + Ferredoxin (reduced form 4:2) + 2 H+ | cytosol | - | ALW85_RS12015 | -
Ferredoxin NADPH linked hydrogenase | Ferredoxin (oxidized form 4:2) + 2 Hydrogen + NADP+ <=> Ferredoxin (reduced form 4:2) + 3 H+ + NADPH | cytosol | - | ALW85_RS04490 | -
Ferredoxin NADH linked hydrogenase | Ferredoxin (reduced form 4:2) + 3 H+ + NADH => Ferredoxin (oxidized form 4:2) + 2 Hydrogen + NAD+ | cytosol | - | ALW85_RS11230 and ALW85_RS12015 | - Closed in the default model.
Oxygen Independent coproporphyrinogen-III oxidase | 2 S-Adenosyl-L-methionine + Coproporphyrinogen III + 2 Ferredoxin (oxidized form 4:2) + 2 NADPH => 2 CO2 + 2 5'-Deoxyadenosine + 2 Ferredoxin (reduced form 4:2) + 2 H+ + 2 L-Methionine + 2 NADP+ + Protoporphyrinogen IX | cytosol | - | ALW85_RS01470 | -
Glutaredoxin reductase | 2 Reduced glutathione + Glutaredoxin (oxidized) => Glutaredoxin (reduced) + Oxidized glutathione | cytosol | 1.8.4.2 | ALW85_RS11555 | -
Phosphoadenylyl-sulfate reductase (glutaredoxin) | Glutaredoxin (reduced) + 3'-Phosphoadenylyl sulfate => 2 H+ + Sulfite + Glutaredoxin (oxidized) + Adenosine 3',5'-bisphosphate | cytosol | 1.8.4.8 | ALW85_RS04475 and ALW85_RS11555 | -
Ribonucleoside-diphosphate reductase (ADP) (glutaredoxin) | ADP + Glutaredoxin (reduced) => DADP + H2O + Glutaredoxin (oxidized) | cytosol | - | (ALW85_RS11555 and ALW85_RS12625) or (ALW85_RS09950 and ALW85_RS12625) | -
Ribonucleoside-diphosphate reductase (GDP) (glutaredoxin) | GDP + Glutaredoxin (reduced) => DGDP + H2O + Glutaredoxin (oxidized) | cytosol | - | (ALW85_RS11555 and ALW85_RS12625) or (ALW85_RS09950 and ALW85_RS12625) | -
Ribonucleoside-diphosphate reductase (CDP) (glutaredoxin) | CDP + Glutaredoxin (reduced) => DCDP + H2O + Glutaredoxin (oxidized) | cytosol | - | (ALW85_RS11555 and ALW85_RS12625) or (ALW85_RS09950 and ALW85_RS12625) | -
Adenylate kinase | CTP + DCMP <=> CDP + DCDP | cytosol | - | ALW85_RS10065 | -
Pyruvate kinase(4) | CDP + H+ + Phosphoenolpyruvate => CTP + Pyruvate | cytosol | 2.7.1.40 | ALW85_RS01715 | -
Adenylate kinase | CMP + CTP <=> 2 CDP | cytosol | - | ALW85_RS10065 | -
Ribonucleoside-diphosphate reductase (UDP) (glutaredoxin) | UDP + Glutaredoxin (reduced) => DUDP + H2O + Glutaredoxin (oxidized) | cytosol | - | (ALW85_RS11555 and ALW85_RS12625) or (ALW85_RS09950 and ALW85_RS12625) | -